OptFlux repository model iCyj826: Valine, leucine and isoleucine degradation
Organism: an organism that the file does not name
4 reactions and 2 genes.
The model file names no subsystems; reactions are grouped by the subsystem or pathway that their identifiers have in BiGG, VMH, KEGG or MetaCyc, so a group may be only a fragment of its pathway.

- 2-Oxoglutarate + L-Leucine <-> L-Glutamate + 4MOP in the cytosol. L-Leucine:2-oxoglutarate aminotransferase (EC 2.6.1.42), encoded by Cyan7822_1191.
- 2-Oxoglutarate + L-Valine <-> L-Glutamate + 3-Methyl-2-oxobutanoate in the cytosol. L-Valine:2-oxoglutarate aminotransferase (EC 2.6.1.42), encoded by Cyan7822_1191.
- 2-Oxoglutarate + L-Isoleucine <-> L-Glutamate + 3MOP in the cytosol. L-Isoleucine:2-oxoglutarate aminotransferase (EC 2.6.1.42), encoded by Cyan7822_1191.
- Acetyl-CoA + Propionyl-CoA <-> CoA + 2-Methylacetoacetyl-CoA in the cytosol. Propanoyl-CoA:acetyl-CoA C-acyltransferase (EC 2.3.1.16), encoded by Cyan7822_1326.

Genes: Cyan7822_1191, Cyan7822_1326